Receptor: Q3U1U4
Organism: Mus musculus

Ligands in cell-cell communication lists:
A0A0G2JF74: listed by OmniPath ligrecextra; PMID 32196115
A0A338P7D0: listed by OmniPath ligrecextra; PMID 32196115, 10845911
Apob (Apolipoprotein B-100): listed by OmniPath ligrecextra; PMID 32196115
C3 (Complement C3): listed by OmniPath ligrecextra; stimulation; PMID 11073102, 26293614, 24065820, 4062888
Ccn1 (CCN family member 1): listed by OmniPath ligrecextra; stimulation; PMID 12036876
Ccn2 (CCN family member 2): listed by OmniPath ligrecextra; stimulation; PMID 12736251, 12036876
Cd40lg (CD40 ligand): listed by OmniPath ligrecextra; PMID 32196115, 17372166
E9Q8B5: listed by OmniPath ligrecextra; PMID 9558116
E9Q8I0: listed by OmniPath ligrecextra; PMID 9558116
F10 (Coagulation factor X): listed by OmniPath ligrecextra; PMID 32196115, 2835359
Fga (Fibrinogen alpha chain): listed by OmniPath ligrecextra; PMID 16601240, 11588042
Fgb (Fibrinogen beta chain): listed by OmniPath ligrecextra; PMID 16601240
Hp (Haptoglobin): listed by OmniPath ligrecextra; PMID 8786317, 11967116
Icam1 (Intercellular adhesion molecule 1): listed by OmniPath ligrecextra; PMID 11073102, 9488691
Icam2 (Intercellular adhesion molecule 2): listed by OmniPath ligrecextra; PMID 10352278
Icam4 (Intercellular adhesion molecule 4): listed by OmniPath ligrecextra; stimulation; PMID 10846180, 15355350
Kng1 (Kininogen-1): listed by OmniPath ligrecextra; PMID 32196115, 10845911
Mmp9 (Matrix metalloproteinase-9): listed by OmniPath ligrecextra; PMID 32196115, 12824186
Plau (Urokinase-type plasminogen activator): listed by OmniPath ligrecextra; PMID 21969013
Plg (Plasminogen): listed by OmniPath ligrecextra; PMID 32196115
Spon2 (Spondin-2): listed by OmniPath ligrecextra; PMID 16105980, 30869196